MNXR131060: reaction in the MetaNetX namespace

Reaction: 1,7,7-trimethylbicyclo[2.2.1]heptane-2,3-diol + 2 NADP(+) = 2 H(+) + bornane-2,3-dione + 2 NADPH
Mass and charge balanced.
Compounds:
- 1,7,7-trimethylbicyclo[2.2.1]heptane-2,3-diol (MNXM162882; sabiorkM:27257), C10H18O2, charge 0, SMILES CC1(C)C2CCC1(C)C(O)C2O
- NADP(+) (MNXM5; chebi:58349), C21H25N7O17P3, charge -3, SMILES NC(=O)C1=CC=C[N+]([C@@H]2O[C@H](COP(=O)([O-])OP(=O)([O-])OC[C@H]3O[C@@H](N4C=NC5=C4N=CN=C5N)[C@H](OP(=O)([O-])[O-])[C@@H]3O)[C@@H](O)[C@H]2O)=C1
- H(+) (MNXM1; mnx:PROTON), H, charge 1, SMILES [H+]
- bornane-2,3-dione (MNXM44585; chebi:34607), C10H14O2, charge 0, SMILES CC12CCC(C(=O)C1=O)C2(C)C
- NADPH (MNXM738702; chebi:57783), C21H26N7O17P3, charge -4, SMILES NC(=O)C1=CN([C@@H]2O[C@H](COP(=O)([O-])OP(=O)([O-])OC[C@H]3O[C@@H](N4C=NC5=C4N=CN=C5N)[C@H](OP(=O)([O-])[O-])[C@@H]3O)[C@@H](O)[C@H]2O)C=CC1
EC numbers: 1.1.1.2 (alcohol dehydrogenase (NADP(+))); 1.3.1.20 (trans-1,2-dihydrobenzene-1,2-diol dehydrogenase)

The same reaction in each source database:
- SABIO-RK 12081: 2 H+ + 2 NADPH + Camphorquinone = 2 NADP+ + 1,7,7-trimethylbicyclo[2.2.1]heptane-2,3-diol
